# μ-conotoxin GIIIA
Type: peptide

Targets:
- Nav1.4 [Scn4a] (channel blocker, antagonist; pIC50 7.3-7.7; rat; PMID 10627583, 1325372)
- Nav1.4 [SCN4A] (channel blocker, pore blocker, family selective; pIC50 5.9; human; PMID 8058462)